PDHB (Homo sapiens): relations recorded in KEGG
Pathway Commons derived these pairs by rule from the database's reactions. Any PMIDs belong to those reactions, and may not test the pair.

PDHB catalyses a step that follows the step catalysed by ACAA1; ACOT4; ASPA; AWAT2; CHAT; CPT1A; CPT1B; CPT1C; CPT2 [PMID 12372595, 16436377]; ELOVL6; GCAT [PMID 2263504, 10712613, 12372595, 16436377]; GNPAT; GNPNAT1; KYAT3; LPCAT3; LPGAT1; MBOAT1; MBOAT7; NPL; SOAT1; TAFAZZIN.
PDHB catalyses a step that precedes the step catalysed by AASDHPPT; ACAA1; AWAT2; CHAT; CPT1A; CPT1B; CPT1C; CPT2; ELOVL6; GCAT [PMID 10712613, 12372595, 16436377]; GNPNAT1; SOAT1.